KT 5926
Bos taurus, Comparative Toxicogenomics Database, MeSH C063769

KT 5926 results in decreased activity of protein:
- MYLK (PMID 9572834)

Interactions in context:
- [KT 5926 results in decreased activity of MYLK protein] inhibits the reaction [TNF protein results in increased expression of SELE mRNA] (PMID 15526279)
